# checkpoint tim
Organism: Homo sapiens
Source: ICELLNET, functional category of intercellular communication
Parent category: ligand

Members (1):
1. LGALS9